Pathway: glycine biosynthesis
Organism: Streptococcus equi subsp. zooepidemicus (strain H70)

Class: Amino-acid biosynthesis

Sub-pathway: glycine from L-serine
Step 1 of 1: Serine hydroxymethyltransferase, gene glyA (SZO_09380), UniProt C0MF11, EC 2.1.2.1
  (6R)-5,10-methylene-5,6,7,8-tetrahydrofolate + glycine + H2O = (6S)-5,6,7,8-tetrahydrofolate + L-serine [RHEA:15481]
  Cofactors: pyridoxal 5'-phosphate
  Location: Cytoplasm
  Evidence for the pathway: by sequence model
